MNXR110259: reaction in the MetaNetX namespace

Reaction: 8,8a-Deoxyoleandolide + 2 H(+) + 2 O2 + 2 NADPH = oleandolide + 2 NADP(+) + 3 H2O
Mass and charge balanced.
Compounds:
- 8,8a-Deoxyoleandolide (MNXM1103620; chebi:29504), C20H36O6, charge 0, SMILES C[C@@H]1[C@@H](O)[C@@H](C)C[C@@H](C)C(=O)[C@H](C)[C@@H](O)[C@@H](C)[C@@H](C)OC(=O)[C@H](C)[C@H]1O
- H(+) (MNXM1; mnx:PROTON), H, charge 1, SMILES [H+]
- O2 (MNXM735438; chebi:15379), O2, charge 0, SMILES O=O
- NADPH (MNXM738702; chebi:57783), C21H26N7O17P3, charge -4, SMILES NC(=O)C1=CN([C@@H]2O[C@H](COP(=O)([O-])OP(=O)([O-])OC[C@H]3O[C@@H](N4C=NC5=C4N=CN=C5N)[C@H](OP(=O)([O-])[O-])[C@@H]3O)[C@@H](O)[C@H]2O)C=CC1
- oleandolide (MNXM5862; chebi:29658), C20H34O7, charge 0, SMILES C[C@@H]1[C@@H](O)[C@@H](C)C[C@@]2(CO2)C(=O)[C@H](C)[C@@H](O)[C@@H](C)[C@@H](C)OC(=O)[C@H](C)[C@H]1O
- NADP(+) (MNXM5; chebi:58349), C21H25N7O17P3, charge -3, SMILES NC(=O)C1=CC=C[N+]([C@@H]2O[C@H](COP(=O)([O-])OP(=O)([O-])OC[C@H]3O[C@@H](N4C=NC5=C4N=CN=C5N)[C@H](OP(=O)([O-])[O-])[C@@H]3O)[C@@H](O)[C@H]2O)=C1
- H2O (WATER; mnx:WATER), H2O, charge 0, SMILES [H]O[H]

The same reaction in each source database:
- KEGG R06454: 8,8a-Deoxyoleandolide + 2 NADPH + 2 H+ + 2 Oxygen <=> Oleandolide + 2 NADP+ + 3 H2O
- ModelSEED rxn39724: 2 NADPH + 2 O2 + 2 H+ + 8,8a-Deoxyoleandolide = 3 H2O + 2 NADP + Oleandolide
